Curated chemical-gene interactions, Comparative Toxicogenomics Database
Organism: Homo sapiens

Interactions in context:
- the compound binds to and affects the activity of IDE protein (PMID 23146021)
- TYR protein results in increased oxidation of the compound (PMID 20685355)
- [TYR protein results in increased oxidation of the compound] which results in decreased abundance of Glutathione (PMID 20685355)

Compound: 3,4-dihydroxyphenylpropionic acid (MeSH C000995)
